Tpt1 (MGI:MGI:104890)
GO-CAM causal activity model. Organism: Mus musculus.

Annotated activities:
- Tpt1 acts causally upstream of or within negative regulation of intrinsic apoptotic signaling pathway in response to DNA damage [sequence orthology: GO_REF:0000008]
Other statements:
- Tpt1 (located in extracellular region) [sequence orthology: PMID 15319436]
- Tpt1 (located in multivesicular body) [sequence orthology: PMID 15319436]
- Tpt1 (located in nucleus) [sequence orthology: GO_REF:0000008]